Organism: Homo sapiens
Source: miRTarBase
Content: experimentally tested microRNA to target interactions; genes are those of the organism named

Weak evidence from HITS-CLIP, PMID 19536157 (3):
LCOR, RCAN2, SLC7A5

Weak evidence from HITS-CLIP, PMID 23313552 (5):
- ANP32B (acidic nuclear phosphoprotein 32 family member B)
- ATP1B3 (ATPase Na+/K+ transporting subunit beta 3)
- CHEK1 (checkpoint kinase 1)
- FBXL18 (F-box and leucine rich repeat protein 18)
- NSD1 (nuclear receptor binding SET domain protein 1)

Weak evidence from HITS-CLIP, PMID 23824327 (7):
AGO4, DOCK5, DUOX2, JMJD1C, MTARC2, NKAP, PTPRB

Weak evidence from HITS-CLIP, PMID 24906430 (1):
SNX2

Weak evidence from PAR-CLIP, PMID 20371350 (6):
CCDC137, H2AZ1, PDCD4, SESN3, SLFN11, ZBTB33

Weak evidence from PAR-CLIP, PMID 21572407 (9):
- ARPP19 (cAMP regulated phosphoprotein 19)
- CNIH1 (cornichon family member 1)
- DCTPP1 (dCTP pyrophosphatase 1)
- JARID2 (jumonji and AT-rich interaction domain containing 2)
- KDELR2 (KDEL endoplasmic reticulum protein retention receptor 2)
- PXK (PX domain containing serine/threonine kinase like)
- RNF138 (ring finger protein 138)
- RSRC1 (arginine and serine rich coiled-coil 1)
- VEZF1 (vascular endothelial zinc finger 1)

Weak evidence from PAR-CLIP, PMID 22012620 (8):
SYNGR1, YOD1, HLA-DOB, TMEM131L, HCFC2, POU2F1, CCSAP, PLGRKT

Weak evidence from PAR-CLIP, PMID 22100165 (6):
IKBIP, DPP6, TMX1, TOM1L2, IL7, SMIM10

Weak evidence from PAR-CLIP, PMID 22291592 (3):
COQ10B, LRRC58, APLP2

Weak evidence from PAR-CLIP, PMID 23446348 (5):
DCK FKBP14 RSBN1L SSU72 WBP2

Weak evidence from PAR-CLIP, PMID 23592263 (10):
- ARHGEF4 (Rho guanine nucleotide exchange factor 4)
- MYLK (myosin light chain kinase)
- POLR1F (RNA polymerase I subunit F)
- SEC62 (SEC62 preprotein translocation factor)
- STARD7 (StAR related lipid transfer domain containing 7)
- STX6 (syntaxin 6)
- TP53 (tumor protein p53)
- VMP1 (vacuole membrane protein 1)
- VSIG2 (V-set and immunoglobulin domain containing 2)
- WEE1 (WEE1 G2 checkpoint kinase)

Weak evidence from PAR-CLIP, PMID 24398324 (2):
ACER2 CDK4

Weak evidence from PAR-CLIP, PMID 26701625 (2):
PHF12, COL18A1

Weak evidence from PAR-CLIP, PMID 27292025 (2):
- POLI (DNA polymerase iota)
- RPL41 (ribosomal protein L41)

microRNA: hsa-miR-513b-3p
